EC 3.2.1.21: beta-glucosidase (BRENDA) (part 17 of 32)
Reaction: Hydrolysis of terminal, non-reducing beta-D-glucosyl residues with release of beta-D-glucose

Protein in Stachybotrys sp.: a filamentous fungus, strain A19, isolated after nitrous acid mutagenesis from the cellulolytic fungus N1, five isozymes [Saibi 2007]; mutant strain A19 is isolated from the cellulolytic fungus strain N1 [Amouri 2006]; studied in [Singhania 2013]
Natural substrates and products in Stachybotrys sp.: the enzyme has the capacity to synthesize short oligosaccharides from cellobiose as the substrate concentration reaches 30% with a recovery of 40%, involvement of a transglucosylation to synthesize cellotetraose by a sequential addition of glucose to cellotriose, overview [Saibi 2007]; cellobiose + H2O -> 2 beta-D-glucose [Amouri 2006, Singhania 2013]
Substrates and products in Stachybotrys sp.: 4-methylumbelliferyl-beta-D-glucopyranoside + H2O -> 4-methylumbelliferol + beta-D-glucose [Saibi 2007, Amouri 2006]; 4-nitrophenyl beta-D-glucopyranoside + H2O -> 4-nitrophenol + beta-D-glucose [Saibi 2007, Amouri 2006]; cellobiose + H2O -> 2 beta-D-glucose [Saibi 2007]; substrate specificity, overview, no activity with 4-methylumbelliferyl-beta-D-cellobioside, the enzyme has the capacity to synthesize short oligosaccharides from cellobiose as the substrate concentration reaches 30% with a recovery of 40%, overview [Saibi 2007]; salicin + H2O -> ? + beta-D-glucose [Saibi 2007]; carboxymethylcellulose + H2O -> beta-D-glucose + 2-(hydroxymethyl)phenol [Amouri 2006]; salicin + H2O -> ? (low activity) [Amouri 2006]; 4-nitrophenyl beta-D-glucopyranoside + H2O -> 4-nitrophenol + D-glucopyranose [Singhania 2013]
Metals and ions in Stachybotrys sp.: Ba2+ (activates 1.4fold at 10 mM) [Saibi 2007]; Ca2+ (activates) [Saibi 2007]; Fe2+ (activates at 5 mM, but shows 50% inhibition at 10 mM) [Saibi 2007]; no effect by Co2+, optimal activity is obtained with 100 mM phosphate buffer and, the activity decreased at 150 and 200 mM but not dramatically [Saibi 2007]; Zn2+ (activates) [Saibi 2007]
Inhibitors (-) in Stachybotrys sp.: Fe2+ (activates at 5 mM, but shows 50% inhibition at 10 mM) [Saibi 2007]; optimal activity is obtained with 100 mM phosphate buffer and, the activity decreased at 150 and 200 mM but not dramatically [Saibi 2007]; no inhibition by SDS and 2-mercaptoethanol as long as the enzyme is not preheated [Amouri 2006]
KM in Stachybotrys sp.: 1.85 mM for 4-nitrophenyl-beta-D-glucopyranoside (pH 6.0, 50°C) [Saibi 2007]; 0.27 mM for 4-nitrophenyl-beta-D-glucopyranoside (pH 4.8, 50°C) [Amouri 2006]; 2.22 mM for cellobiose (pH 4.8, 50°C) [Amouri 2006]; 6.2 mM for carboxymethylcellulose (pH 4.8, 50°C) [Amouri 2006]; 37.14 mM for Salicin (pH 4.8, 50°C) [Amouri 2006]; 0.22 mM for 4-nitrophenyl beta-D-glucopyranoside (at 50°C and pH 5.0) [Singhania 2013]; 2.22 mM for cellobiose (at 50°C and pH 5.0) [Singhania 2013]
kcat in Stachybotrys sp.: 915 s-1 for 4-nitrophenyl-beta-D-glucopyranoside (pH 6.0, 50°C) [Saibi 2007]
Localisation in Stachybotrys sp.: extracellular [Saibi 2007, Amouri 2006]
Source tissue in Stachybotrys sp.: the fungus is fed-batch cultivated on cellulose [Amouri 2006]
Subunits in Stachybotrys sp.: monomer (1 * 78000, SDS-PAGE) [Saibi 2007]; dimer (2 * 85000, SDS-PAGE) [Amouri 2006]
Molecular weight in Stachybotrys sp.: 78000 Da (gel filtration) [Saibi 2007]; 85000 Da (2 * 85000, SDS-PAGE) [Amouri 2006]; 170000 Da (about, gel filtration) [Amouri 2006]
pH optimum in Stachybotrys sp.: 6 [Saibi 2007]; 5 [Amouri 2006]
pH range in Stachybotrys sp.: 3-9 (50% of maximal activity at pH 3.0 and pH 9.0) [Amouri 2006]
Temperature optimum in Stachybotrys sp.: 50 °C [Saibi 2007, Amouri 2006]
Temperature range in Stachybotrys sp.: 100 °C (50% of maximal activity at 0°C, 30°C, and 100°C) [Amouri 2006]
pH stability in Stachybotrys sp.: 4-10 (stable) [Saibi 2007]
Thermal stability in Stachybotrys sp.: 70 °C (inactivation of the purified enzyme after 15 min) [Amouri 2006]
Purification in Stachybotrys sp.: native extracellular isozyme by ammonium sulfate fractionation, anion exchange chromatography, and gel filtration [Saibi 2007]; native enzyme from culture supernatant to homogeneity by anion exchange chromatography and gel filtration [Amouri 2006]
Application in Stachybotrys sp.: industry (beta-glucosidase is a key enzyme involved in sugar-enzyme platform for fuel ethanol production from lignocellulosic biomass) [Singhania 2013]
Names used in Stachybotrys sp.: aryl beta-glucosidase [Amouri 2006]; beta-D-glucoside glucohydrolase [Singhania 2013]; Bgl [Singhania 2013]

Protein in Pectobacterium carotovorum: bglB (Q6QGY5) (ssp. carotovorum, strain LY34, bgl operon) [An 2004]; A1C3J9 (CelG, beta-glucosidase; subsp. carotovorum, strain LY34, gene celG) [Hong 2007a]
Reaction and mechanism in Pectobacterium carotovorum: celloheptaose + 6 H2O = 7 beta-D-glucose (residues E173 and E362 are essential for catalytic activity) [An 2004]; celloheptaose + 6 H2O = 7 beta-D-glucose (the two glutamic acid residues Glu172 and Glu370 are essential for enzyme activity of CellG) [Hong 2007a]
Natural substrates and products in Pectobacterium carotovorum: cellobiose + H2O -> 2 beta-D-glucose [Hong 2007a]
Substrates and products in Pectobacterium carotovorum: 4-nitrophenyl beta-D-glucopyranoside + H2O -> 4-nitrophenol + beta-D-glucose (hydrolysis of beta-linkages) [An 2004]; 4-methylumbelliferyl-beta-D-glucopyranoside + H2O -> 4-methylumbelliferol + beta-D-glucose [Hong 2007a]; 4-nitrophenyl beta-D-glucopyranoside + H2O -> 4-nitrophenol + beta-D-glucose [Hong 2007a]; arbutin + H2O -> ? [Hong 2007a]; salicin + H2O -> beta-D-glucose + 2-(hydroxymethyl)phenol [Hong 2007a]
Metals and ions in Pectobacterium carotovorum: Mg2+ (activates, maximal at 15 mM, 20% activation at 2 mM) [An 2004]; no effect by Ca2+ at 2 mM [An 2004]
Inhibitors (-) in Pectobacterium carotovorum: Co2+ (85% inhibition at 2 mM) [An 2004]; Cu2+ (95% inhibition at 2 mM) [An 2004]; Hg2+ (complete inhibition at 2 mM) [An 2004]; Mn2+ (28% inhibition at 2 mM) [An 2004]; Zn2+ (95% inhibition at 2 mM) [An 2004]; Ca2+ [Hong 2007a]; Co2+ [Hong 2007a]; Cu2+ [Hong 2007a]; Hg2+ [Hong 2007a]; Mg2+ [Hong 2007a]; Mn2+ [Hong 2007a]; Zn2+ [Hong 2007a]
KM in Pectobacterium carotovorum: 0.25 mM for 4-nitrophenyl beta-D-glucopyranoside (pH 7.0, 40°C, recombinant enzyme) [An 2004]
Specific activity in Pectobacterium carotovorum: 553 µmol/min/mg (purified recombinant enzyme, substrate 4-nitrophenyl beta-D-glucopyranoside) [An 2004]
Variants in Pectobacterium carotovorum: E173A (site-directed mutagenesis, inactive mutant) [An 2004]; E362A (site-directed mutagenesis, inactive mutant) [An 2004]; E172A (site-directed mutagenesis, inactive catalytic residue mutant) [Hong 2007a]; E370A (site-directed mutagenesis, inactive catalytic residue mutant) [Hong 2007a]
Subunits in Pectobacterium carotovorum: x * 54000, CelG, SDS-PAGE [Hong 2007a]
Molecular weight in Pectobacterium carotovorum: 54000 Da (x * 54000, CelG, SDS-PAGE) [Hong 2007a]
pH optimum in Pectobacterium carotovorum: 7 [An 2004]; 5 [Hong 2007a]
pH range in Pectobacterium carotovorum: 4-9 (20% of maximal activity at pH 5.0 and pH 9.0, half-maximal activity at pH 5.5 and pH 8.5) [An 2004]; 4-9 (activity range of CelG) [Hong 2007a]
Temperature optimum in Pectobacterium carotovorum: 40 °C [An 2004, Hong 2007a]
Temperature range in Pectobacterium carotovorum: 20-50 °C (25% of maximal activity at 20°C and 50°C, half-maximal activity at 28°C and 46°C) [An 2004]; 10-80 °C [Hong 2007a]
Thermal stability in Pectobacterium carotovorum: 40 °C (loss of 40% of activity within 50 min) [An 2004]; 50 °C (loss of 90% of activity within 20 min) [An 2004]; 60 °C (inactivation within 20 min) [An 2004]
Cloning in Pectobacterium carotovorum: bgl operon, gene bglB, contruction of a genomic library, DNA and amino acid sequence determination and analysis, determination of bgl operon structure and organization, overexpression of wild-type and mutant enzymes in Escherichia coli strain BL21(DE3) as His-tagged proteins, subcloning in Escherichia coli strain DH5alpha [An 2004]; gene celG encoded in the celEFG operon, construction of a cosmid library and cloning of the celEFG operon, genetic organizatin, DNA and amino acid sequence determination and analysis, phylogenetic tree, overexpression of His-tagged wild-type and mutant enzymes in Escherichia coli strain BL21(DE3) [Hong 2007a]
Purification in Pectobacterium carotovorum: recombinant His-tagged wild-type and mutant enzymes from Escherichia coli strain BL21(DE3) by nickel affinity chromatography [An 2004]; recombinant His-tagged wild-type and mutant enzymes from Escherichia coli by nickel affinity chromatography and two steps of anion exchange chromatography [Hong 2007a]
Names used in Pectobacterium carotovorum: cellobiase [Hong 2007a]; the enzyme belongs to the glycosyl hydrolase family 1 [Hong 2007a]

Protein in [Humicola] grisea var. thermoidea: studied in [Nascimento 2010, Takashima 1996]
Natural substrates and products in [Humicola] grisea var. thermoidea: cellobiose + H2O -> 2 beta-D-glucose (best natural substrate) [Nascimento 2010]
Substrates and products in [Humicola] grisea var. thermoidea: 2-nitrophenyl beta-D-galactopyranoside + H2O -> 2-nitrophenol + beta-D-galactopyranose [Nascimento 2010]; 4-nitrophenyl beta-D-fucopyranoside + H2O -> 4-nitrophenol + beta-D-fucopyranose (best synthetic substrate) [Nascimento 2010]; 4-nitrophenyl beta-D-galactopyranoside + H2O -> 4-nitrophenol + beta-D-galactopyranose [Nascimento 2010]; 4-nitrophenyl beta-D-glucopyranoside + H2O -> 4-nitrophenol + D-glucopyranose (highest specific activity) [Nascimento 2010]; 4-nitrophenyl beta-D-xylopyranoside + H2O -> 4-nitrophenol + beta-D-xylopyranose (lowest specific activity) [Nascimento 2010]; lactose + H2O -> D-glucose + D-galactose [Nascimento 2010]; does not hydrolyze 4-nitrophenyl-alpha-D-glucopyranoside, 4-nitrophenyl-alpha-D-galactopyranoside, avicel carboxymethyl cellulose , xylan, starch, and pectin [Nascimento 2010]; 4-nitrophenyl alpha-D-glucopyranoside + H2O -> 4-nitrophenol + D-glucose [Takashima 1996]; beta-glucosidases show poor activity on 4-nitrophenyl beta-D-cellobioside or cellooligosaccharides [Takashima 1996]
Activators (+) in [Humicola] grisea var. thermoidea: D-glucose (D-glucose (1% w/v) in the reaction medium stimulates beta-glucosidase activity by about 2fold in crude extracts from mycelia grown in sugarcane bagasse) [Nascimento 2010]; D-xylose (xylose (1% w/v) in the reaction medium stimulates beta-glucosidase activity by about 2fold in crude extracts from mycelia grown in sugarcane bagasse) [Nascimento 2010]
KM in [Humicola] grisea var. thermoidea: 0.05 mM for 4-nitrophenyl-beta-D-fucopyranoside (at 50°C, in 50 mM sodium phosphate buffer, pH 6.0) [Nascimento 2010]; 0.12 mM for 4-nitrophenyl-beta-D-glucopyranoside (at 50°C, in 50 mM sodium phosphate buffer, pH 6.0) [Nascimento 2010]; 0.27 mM for cellobiose (at 50°C, in 50 mM sodium phosphate buffer, pH 6.0) [Nascimento 2010]; 1.32 mM for 4-nitrophenyl-beta-D-galactopyranoside (at 50°C, in 50 mM sodium phosphate buffer, pH 6.0) [Nascimento 2010]; 1.42 mM for lactose (at 50°C, in 50 mM sodium phosphate buffer, pH 6.0) [Nascimento 2010]; 6.8 mM for 2-nitrophenyl-beta-D-galactopyranoside (at 50°C, in 50 mM sodium phosphate buffer, pH 6.0) [Nascimento 2010]; 0.12 mM for 4-nitrophenyl alpha-D-glucopyranoside (isoform beta-glucosidase 6, pH 5.0, 50°C) [Takashima 1996]; 0.16 mM for 4-nitrophenyl alpha-D-glucopyranoside (isoform beta-glucosidase 1, pH 5.0, 50°C) [Takashima 1996]; 0.22 mM for 4-nitrophenyl alpha-D-glucopyranoside (isoform beta-glucosidase 3, pH 5.0, 50°C) [Takashima 1996]; 0.25 mM for 4-nitrophenyl alpha-D-glucopyranoside (isoform beta-glucosidase 2, pH 5.0, 50°C) [Takashima 1996]; 0.34 mM for 4-nitrophenyl alpha-D-glucopyranoside (isoform beta-glucosidase 4, pH 5.0, 50°C) [Takashima 1996]; 0.56 mM for 4-nitrophenyl alpha-D-glucopyranoside (isoform beta-glucosidase 5, pH 5.0, 50°C) [Takashima 1996]
Specific activity in [Humicola] grisea var. thermoidea: 2.95 µmol/min/mg (crude extract, at 50°C, in 50 mM sodium phosphate buffer, pH 6.0, using 4-nitrophenyl-beta-D-glucopyranoside as substrate) [Nascimento 2010]; 32.39 µmol/min/mg (after 11fold purification, at 50°C, in 50 mM sodium phosphate buffer, pH 6.0, using 4-nitrophenyl-beta-D-glucopyranoside as substrate) [Nascimento 2010]; 7.1 µmol/min/mg (isoform beta-glucosidase 4, pH 5.0, 50°C) [Takashima 1996]; 11.9 µmol/min/mg (isoform beta-glucosidase 3, pH 5.0, 50°C) [Takashima 1996]; 12 µmol/min/mg (isoform beta-glucosidase 2, pH 5.0, 50°C) [Takashima 1996]; 17.5 µmol/min/mg (isoform beta-glucosidase 5, pH 5.0, 50°C) [Takashima 1996]; 31.8 µmol/min/mg (isoform beta-glucosidase 6, pH 5.0, 50°C) [Takashima 1996]; 76.7 µmol/min/mg (isoform beta-glucosidase 1, pH 5.0, 50°C) [Takashima 1996]
Expression in [Humicola] grisea var. thermoidea: up-regulated (the highest levels of total activity are obtained in liquid media supplemented with avicel or carboxymethyl cellulose) [Nascimento 2010]
Source tissue in [Humicola] grisea var. thermoidea: mycelium [Nascimento 2010]
Subunits in [Humicola] grisea var. thermoidea: oligomer (x * 115000, isoform beta-glucosidase 1, x * 94000 plus x * 21000, isoform beta-glucosidase 2, x * 94000 plus x * 21000, isoform beta-glucosidase 3, x * 52000, isoform beta-glucosidase 4, x * 49000 plus x * 46000, isoform beta-glucosidase 5, x * 77000, isoform beta-glucosidase 6, SDS-PAGE) [Takashima 1996]
Molecular weight in [Humicola] grisea var. thermoidea: 57000 Da (SDS-PAGE) [Nascimento 2010]; 60000 Da (gel filtration) [Nascimento 2010]; 80000 Da (gel filtration, isoform beta-glucosidase 5) [Takashima 1996]; 300000 Da (gel filtration, isoform beta-glucosidase 1) [Takashima 1996]; 460000 Da (gel filtration, isoform beta-glucosidase 2) [Takashima 1996]; 460000 Da (gel filtration, isoform beta-glucosidase 3) [Takashima 1996]
pH optimum in [Humicola] grisea var. thermoidea: 6 [Nascimento 2010]
Temperature optimum in [Humicola] grisea var. thermoidea: 50 °C [Nascimento 2010]
Thermal stability in [Humicola] grisea var. thermoidea: 55-60 °C (the purified enzyme is thermostable up to 60 min in water at 55°C and shows half-lives of 7 and 14 min when incubated in the absence or presence of 50 mM D-glucose, respectively, at 60°C) [Nascimento 2010]
Purification in [Humicola] grisea var. thermoidea: ammonium sulfate precipitation, Sephadex G-200 gel filtration, and DEAE-cellulose column chromatography [Nascimento 2010]
Application in [Humicola] grisea var. thermoidea: biotechnology (the beta-glucosidase has a potential for biotechnological applications in the bioconversion of lignocellulosic materials) [Nascimento 2010]
Names used in [Humicola] grisea var. thermoidea: 1,4-beta-glucosidase [Nascimento 2010]

Protein in Cellulomonas gilvus: studied in [Singh 1995, Deog 2009]
Natural substrates and products in Cellulomonas gilvus: 4-O-beta-D-glucopyranosyl-D-glucose + H2O -> beta-D-glucose + D-glucose (cellobiose) [Singh 1995]; cellohexaose + 5 H2O -> 6 D-glucose (marked increase of relative activity for chimeric enzymes) [Singh 1995]; cellopentaose + 4 H2O -> 5 D-glucose (marked increase of relative activity for chimeric enzyme) [Singh 1995]; cellotetraose + 3 H2O -> 4 D-glucose (marked increase of relative activity for chimeric activity) [Singh 1995]; cellotriose + 2 H2O -> 3 D-glucose [Singh 1995]
Substrates and products in Cellulomonas gilvus: 4-methylumbelliferyl-beta-D-glucoside + H2O -> 4-methylumbelliferone + beta-D-glucose [Singh 1995]; 4-nitrophenyl beta-D-fucoside + H2O -> 4-nitrophenol + beta-D-fucose [Singh 1995]; 4-nitrophenyl beta-D-galactoside + H2O -> 4-nitrophenol + beta-D-galactose [Singh 1995]; 4-nitrophenyl beta-D-glucopyranoside + H2O -> 4-nitrophenol + D-glucopyranose [Singh 1995, Deog 2009]; 4-nitrophenyl beta-D-xylopyranoside + H2O -> 4-nitrophenol + beta-D-xylose [Singh 1995]
KM in Cellulomonas gilvus: 1.8 mM for 4-nitrophenyl-beta-D-glucopyranoside (marked decrease for chimeric enzymes) [Singh 1995]; 6.3 mM for 4-nitrophenyl-beta-D-xyloside [Singh 1995]; 10.8 mM for 4-nitrophenyl-beta-D-galactoside [Singh 1995]; 0.0082 mM for 4-nitrophenyl-beta-D-glucopyranoside (chimeric beta-glucosidase No.8, in 50 mM MOPS buffer (pH 6.5), at 30°C) [Deog 2009]; 0.012 mM for 4-nitrophenyl-beta-D-glucopyranoside (chimeric beta-glucosidase No.6, in 50 mM MOPS buffer (pH 6.5), at 30°C) [Deog 2009]; 0.44 mM for 4-nitrophenyl-beta-D-glucopyranoside (wild type enzyme, in 50 mM MOPS buffer (pH 6.5), at 30°C) [Deog 2009]
kcat in Cellulomonas gilvus: 3.84 s-1 for 4-nitrophenyl-beta-D-glucopyranoside (chimeric beta-glucosidase No.8, in 50 mM MOPS buffer (pH 6.5), at 30°C) [Deog 2009]; 5.62 s-1 for 4-nitrophenyl-beta-D-glucopyranoside (chimeric beta-glucosidase No.6, in 50 mM MOPS buffer (pH 6.5), at 30°C) [Deog 2009]; 42.2 s-1 for 4-nitrophenyl-beta-D-glucopyranoside (wild type enzyme, in 50 mM MOPS buffer (pH 6.5), at 30°C) [Deog 2009]
kcat/KM in Cellulomonas gilvus: 95.9 mM-1 s-1 for 4-nitrophenyl-beta-D-glucopyranoside (wild type enzyme, in 50 mM MOPS buffer (pH 6.5), at 30°C) [Deog 2009]; 468 mM-1 s-1 for 4-nitrophenyl-beta-D-glucopyranoside (chimeric beta-glucosidase No.6, in 50 mM MOPS buffer (pH 6.5), at 30°C) [Deog 2009]; 468 mM-1 s-1 for 4-nitrophenyl-beta-D-glucopyranoside (chimeric beta-glucosidase No.8, in 50 mM MOPS buffer (pH 6.5), at 30°C) [Deog 2009]
Specific activity in Cellulomonas gilvus: 0.14 µmol/min/mg (chimeric beta-glucosidase No.8, crude extract, at 30°C) [Deog 2009]; 0.17 µmol/min/mg (chimeric beta-glucosidase No.6, crude extract, at 30°C) [Deog 2009]; 4.53 µmol/min/mg (chimeric beta-glucosidase No.8, after 32.35fold purification, at 30°C) [Deog 2009]; 5.55 µmol/min/mg (chimeric beta-glucosidase No.6, after 32.65fold purification, at 30°C) [Deog 2009]
Source tissue in Cellulomonas gilvus: cell culture [Singh 1995]; genomic library [Singh 1995]; construction of 3 chimeric enzymes derived from substituting segments from the C-terminus of Cellvibrio gilvus and Agrobacterium tumefaciens beta-glucosidase genes [Singh 1995]
Molecular weight in Cellulomonas gilvus: 80000 Da (chimeric beta-glucosidases No. 6 and No. 8 type, SDS-PAGE) [Deog 2009]
pH optimum in Cellulomonas gilvus: 6.2-6.4 [Singh 1995]; 6.6-7 (for chimeric enzymes) [Singh 1995]; 3 (the optimum pH of No. 6 chimeric beta-glucosidase is 3.0 in formate buffer, showing varying maximum activity according to the buffer used) [Deog 2009]; 4.5 (the optimum pH of No. 8 chimeric beta-glucosidase is 4.5) [Deog 2009]; 5 (the optimum pH of No. 6 chimeric beta-glucosidase is 5.0 in succinate buffer, showing varying maximum activity according to the buffer used) [Deog 2009]
Temperature optimum in Cellulomonas gilvus: 35 °C [Singh 1995]; 45-50 °C (for chimeric enzymes) [Singh 1995]; 30 °C (optimum temperature of the wild type enzyme) [Deog 2009]; 60 °C (optimum temperature of No.6 and No.8 chimeric beta-glucosidases) [Deog 2009]
pH stability in Cellulomonas gilvus: 4-9 (chimeric enzymes, stable within) [Singh 1995]; 4-8 (stable within) [Singh 1995]
Thermal stability in Cellulomonas gilvus: 41-70 °C (chimeric beta-glucosidase No. 6 is stable up to 60°C, chimeric beta-glucosidase No. 8 is stable up to 70°C above which activity decreases, the heat stability of the wild type enzyme is at 41°C) [Deog 2009]
Cloning in Cellulomonas gilvus: expression in Escherichia coli [Singh 1995]; expressed in Escherichia coli BL21(DE3) cells [Deog 2009]
Purification in Cellulomonas gilvus: partial [Singh 1995]; Ni-NTA resin column chromatography and Mono-S column chromatography [Deog 2009]

Protein in Thermotoga maritima: gene bglb [Kim 2006]; studied in [Deog 2009]
Substrates and products in Thermotoga maritima: 4-nitrophenyl beta-D-fucopyranoside + H2O -> 4-nitrophenol + beta-D-fucose [Kim 2006]; 4-nitrophenyl beta-D-glucopyranoside + H2O -> 4-nitrophenol + beta-D-glucose [Kim 2006]; 4-nitrophenyl beta-D-xylopyranoside + H2O -> 4-nitrophenol + beta-D-xylose [Kim 2006]; 4-nitrophenyl-alpha-L-arabinopyranoside + H2O -> 4-nitrophenol + alpha-L-arabinose [Kim 2006]; substrate specificity of wild-type and chimeric mutant enzymes, overview [Kim 2006]; 4-nitrophenyl beta-D-glucopyranoside + H2O -> 4-nitrophenol + D-glucopyranose [Deog 2009]
KM in Thermotoga maritima: 0.0039 mM for 4-nitrophenyl-beta-D-glucopyranoside (pH 6.5, 30°C, wild-type enzyme) [Kim 2006]; 2.64 mM for 4-nitrophenyl-beta-D-xylopyranoside (pH 6.5, 30°C, wild-type enzyme) [Kim 2006]; 18.9 mM for 4-nitrophenyl-alpha-L-arabinopyranoside (pH 6.5, 30°C, wild-type enzyme) [Kim 2006]; 42.7 mM for 4-nitrophenyl-beta-D-fucopyranoside (pH 6.5, 30°C, wild-type enzyme) [Kim 2006]; 0.0039 mM for 4-nitrophenyl-beta-D-glucopyranoside (wild type enzyme, in 50 mM MOPS buffer (pH 6.5), at 30°C) [Deog 2009]; 0.0082 mM for 4-nitrophenyl-beta-D-glucopyranoside (chimeric beta-glucosidase No.8, in 50 mM MOPS buffer (pH 6.5), at 30°C) [Deog 2009]; 0.012 mM for 4-nitrophenyl-beta-D-glucopyranoside (chimeric beta-glucosidase No.6, in 50 mM MOPS buffer (pH 6.5), at 30°C) [Deog 2009]
kcat in Thermotoga maritima: 6.4 s-1 for 4-nitrophenyl-beta-D-glucopyranoside (pH 6.5, 30°C, wild-type enzyme) [Kim 2006]; 9 s-1 for 4-nitrophenyl-alpha-L-arabinopyranoside (pH 6.5, 30°C, wild-type enzyme) [Kim 2006]; 18.4 s-1 for 4-nitrophenyl-beta-D-xylopyranoside (pH 6.5, 30°C, wild-type enzyme) [Kim 2006]; 27.7 s-1 for 4-nitrophenyl-beta-D-fucopyranoside (pH 6.5, 30°C, wild-type enzyme) [Kim 2006]; 3.84 s-1 for 4-nitrophenyl-beta-D-glucopyranoside (chimeric beta-glucosidase No.8, in 50 mM MOPS buffer (pH 6.5), at 30°C) [Deog 2009]; 5.62 s-1 for 4-nitrophenyl-beta-D-glucopyranoside (chimeric beta-glucosidase No.6, in 50 mM MOPS buffer (pH 6.5), at 30°C) [Deog 2009]; 6.4 s-1 for 4-nitrophenyl-beta-D-glucopyranoside (wild type enzyme, in 50 mM MOPS buffer (pH 6.5), at 30°C) [Deog 2009]
kcat/KM in Thermotoga maritima: 468 mM-1 s-1 for 4-nitrophenyl-beta-D-glucopyranoside (chimeric beta-glucosidase No.6, in 50 mM MOPS buffer (pH 6.5), at 30°C) [Deog 2009]; 468 mM-1 s-1 for 4-nitrophenyl-beta-D-glucopyranoside (chimeric beta-glucosidase No.8, in 50 mM MOPS buffer (pH 6.5), at 30°C) [Deog 2009]; 1640 mM-1 s-1 for 4-nitrophenyl-beta-D-glucopyranoside (wild type enzyme, in 50 mM MOPS buffer (pH 6.5), at 30°C) [Deog 2009]
Specific activity in Thermotoga maritima: substrate specificity of wild-type and chimeric mutant enzymes, overview [Kim 2006]; 0.14 µmol/min/mg (chimeric beta-glucosidase No.8, crude extract, at 30°C) [Deog 2009]; 0.17 µmol/min/mg (chimeric beta-glucosidase No.6, crude extract, at 30°C) [Deog 2009]; 4.53 µmol/min/mg (chimeric beta-glucosidase No.8, after 32.35fold purification, at 30°C) [Deog 2009]; 5.55 µmol/min/mg (chimeric beta-glucosidase No.6, after 32.65fold purification, at 30°C) [Deog 2009]
Variants in Thermotoga maritima: construction of chimeric enzymes between Thermotoga maritima and Agrobacterium tumefaciens beta-glucosidases, three chimeric genes are constructed by shuffling at three selected regions, only two chimeric enzymes are active and show altered properties, e.g. decreased thermal stability, pH optima, and kinetics, overview [Kim 2006]
Molecular weight in Thermotoga maritima: 80000 Da (chimeric beta-glucosidases No. 6 and No. 8 type, SDS-PAGE) [Deog 2009]
pH optimum in Thermotoga maritima: 3.2-3.5 [Kim 2006]; 3 (the optimum pH of No. 6 chimeric beta-glucosidase is 3.0 in formate buffer, showing varying maximum activity according to the buffer used) [Deog 2009]; 4.5 (the optimum pH of No. 8 chimeric beta-glucosidase is 4.5) [Deog 2009]; 5 (the optimum pH of No. 6 chimeric beta-glucosidase is 5.0 in succinate buffer, showing varying maximum activity according to the buffer used) [Deog 2009]
Temperature optimum in Thermotoga maritima: 85 °C [Kim 2006]; 60 °C (optimum temperature of No.6 and No.8 chimeric beta-glucosidases) [Deog 2009]; 70 °C (optimum temperature of the wild type enzyme) [Deog 2009]
pH stability in Thermotoga maritima: 3.5-11 [Kim 2006]
Thermal stability in Thermotoga maritima: 60-87 °C (chimeric beta-glucosidase No. 6 is stable up to 60°C, chimeric beta-glucosidase No. 8 is stable up to 70°C, above which activity decreases, the heat stability of the wild type enzyme is at 41°C) [Deog 2009]
Cloning in Thermotoga maritima: gene bglb, DNA and amino acid sequence determination and anaylsis, expression of N-terminally His-tagged wild-type and chimeric mutant enzymes in Escherichia coli [Kim 2006]; expressed in Escherichia coli BL21(DE3) cells [Deog 2009]
Purification in Thermotoga maritima: recombinant N-terminally His-tagged wild-type and chimeric mutant enzymes from Escherichia coli by nickel affinity chromatography [Kim 2006]; Ni-NTA resin column chromatography and Mono-S column chromatography [Deog 2009]
Names used in Thermotoga maritima: the enzyme belongs to the glycosyl hydrolase family 3 [Kim 2006]; Bgl [Deog 2009]

Protein in Penicillium aurantiogriseum: studied in [Petruccioli 1999]
Substrates and products in Penicillium aurantiogriseum: (R)-alpha-[(6-O-beta-D-glucopyranosyl-beta-D-glucopyranosyl)oxy]benzeneacetonitrile + H2O -> HCN + ? (amygdalin) [Petruccioli 1999]; cardiospermin sulfate + H2O -> HCN + ? (low activity) [Petruccioli 1999]; dhurrin + H2O -> HCN + beta-D-glucose + 4-hydroxybenzaldehyde (low activity for PGI) [Petruccioli 1999]; epivolkenin + H2O -> HCN + ? (low activity) [Petruccioli 1999]; gynocardin + H2O -> HCN + ? (low activity) [Petruccioli 1999]; linamarin + H2O -> HCN + ? (low activity) [Petruccioli 1999]; lucumin + H2O -> HCN + ? (low activity for PGI, very low activity for PGII) [Petruccioli 1999]; passibiflorin + H2O -> HCN + ? (low activity) [Petruccioli 1999]; prunasin + H2O -> D-mandelonitrile + beta-D-glucose [Petruccioli 1999]; samibunigrin + H2O -> HCN + ? (best substrate for PGI and PGII) [Petruccioli 1999]; taxiphyllin + H2O -> HCN + ? (low activity for PGI) [Petruccioli 1999]; tetraphyllin + H2O -> HCN + ? [Petruccioli 1999]
Metals and ions in Penicillium aurantiogriseum: Ca2+ (activation for PGI at 10 mM) [Petruccioli 1999]; Zn2+ (activation at 10 mM for both PGI and PGII) [Petruccioli 1999]
Activators (+) in Penicillium aurantiogriseum: EDTA (strong activation of both PGI and PGII at 10 mM) [Petruccioli 1999]
Inhibitors (-) in Penicillium aurantiogriseum: Ag+ (strong inhibition at 1 mM for PGI and PGII) [Petruccioli 1999]; Cu2+ (stronger inhibition for linamarin than for amygdalin at 1 mM, both PGI and PGII) [Petruccioli 1999]; D-glucono-1,5-lactone (complete inhibition at 1 mM for PGI and PGII) [Petruccioli 1999]; Fe3+ (strong inhibition at 10 mM for PGI and PGII) [Petruccioli 1999]; Mn2+ (moderate inhibition at 10 mM for PGI and PGII) [Petruccioli 1999]
KM in Penicillium aurantiogriseum: 0.43 mM for amygdalin (for PGI) [Petruccioli 1999]; 0.47 mM for amygdalin (for PGII) [Petruccioli 1999]; 2.32 mM for linamarin (for PGII) [Petruccioli 1999]; 2.41 mM for linamarin (for PGI) [Petruccioli 1999]
Specific activity in Penicillium aurantiogriseum: 0.16 µmol/min/mg (for PGI) [Petruccioli 1999]; 0.41 µmol/min/mg (for PGII) [Petruccioli 1999]
Localisation in Penicillium aurantiogriseum: extracellular (most enzyme synthesis if grown in medium containing yeast extract) [Petruccioli 1999]
Source tissue in Penicillium aurantiogriseum: cell culture (2 isoenzymes, PGI and PGII) [Petruccioli 1999]
Subunits in Penicillium aurantiogriseum: dimer (2 * 71000, SDS-PAGE, for PGII) [Petruccioli 1999]; tetramer (4 * 61100, SDS-PAGE, for PGI) [Petruccioli 1999]
Molecular weight in Penicillium aurantiogriseum: 61100 Da (4 * 61100, SDS-PAGE, for PGI) [Petruccioli 1999]; 71000 Da (2 * 71000, SDS-PAGE, for PGII) [Petruccioli 1999]; 147000 Da (for PGII, gel filtration) [Petruccioli 1999]; 247000 Da (for PGI, gel filtration) [Petruccioli 1999]
pH optimum in Penicillium aurantiogriseum: 6 (for both PGI and PGII) [Petruccioli 1999]
Temperature optimum in Penicillium aurantiogriseum: 55 °C (for PGI) [Petruccioli 1999]; 60 °C (for PGII) [Petruccioli 1999]
pH stability in Penicillium aurantiogriseum: 5-7.5 (for PGI) [Petruccioli 1999]; 5.5-7.5 (for PGII) [Petruccioli 1999]
Thermal stability in Penicillium aurantiogriseum: 50 °C (for PGI, stable up to) [Petruccioli 1999]; 60 °C (for PGII, stable up to) [Petruccioli 1999]
Purification in Penicillium aurantiogriseum: to homogeneity, preparative isoelectric focusing, 1step chromatography [Petruccioli 1999]
Names used in Penicillium aurantiogriseum: linamarase [Petruccioli 1999]; PGI [Petruccioli 1999]; PGII [Petruccioli 1999]

Protein in Thermus sp.: studied in [Takase 1989, Takase 1988]
Natural substrates and products in Thermus sp.: 4-O-beta-D-galactopyranosyl-D-glucose + H2O -> beta-D-galactose + D-glucose (lactose) [Takase 1989, Takase 1988]; 4-O-beta-D-glucopyranosyl-D-glucose + H2O -> beta-D-glucose + D-glucose (cellobiose) [Takase 1989, Takase 1988]; 3-O-beta-D-glucopyranosyl-D-glucopyranose + H2O -> beta-D-glucose + D-glucose (laminaribiose) [Takase 1988]; 4-O-beta-D-galactopyranosyl-D-glucose + H2O -> beta-D-galactose + D-glucose (low activity) [Takase 1988]; 6-O-beta-D-glucopyranosyl-D-glucose + H2O -> beta-D-glucose + D-glucose (low activity) [Takase 1988]; 6-O-beta-D-glucopyranosyl-D-glucose + H2O -> beta-D-glucose + D-glucose (gentiobiose) [Takase 1988]; cellohexaose + 5 H2O -> 6 D-glucose (low activity) [Takase 1988]; cellopentaose + 4 H2O -> 5 D-glucose [Takase 1988]; cellotetraose + 3 H2O -> 4 D-glucose [Takase 1988]; cellotriose + 2 H2O -> 3 D-glucose [Takase 1988]
Substrates and products in Thermus sp.: (2-hydroxymethylphenyl)-beta-D-glucopyranoside + H2O -> 2-hydroxymethylphenol + beta-D-glucose (low activity) [Takase 1989]; (2-hydroxymethylphenyl)-beta-D-glucopyranoside + H2O -> 2-hydroxymethylphenol + beta-D-glucose (salicin) [Takase 1989]; 4-nitrophenyl beta-D-fucoside + H2O -> 4-nitrophenol + beta-D-fucose [Takase 1989]; 4-nitrophenyl beta-D-galactoside + H2O -> 4-nitrophenol + beta-D-galactose [Takase 1989]; 4-nitrophenyl beta-D-glucopyranoside + H2O -> 4-nitrophenol + D-glucopyranose [Takase 1989, Takase 1988]; 4-nitrophenyl beta-D-mannopyranoside + H2O -> 4-nitrophenol + beta-D-mannopyranose (low activity) [Takase 1989]; 4-nitrophenyl beta-D-xylopyranoside + H2O -> 4-nitrophenol + beta-D-xylose (low activity) [Takase 1989]; cellobiose + H2O -> 2 beta-D-glucose [Takase 1989, Takase 1988]
Inhibitors (-) in Thermus sp.: Ag2+ (inactivation at 0.1 mM) [Takase 1989]; Hg2+ (complete inactivation at 0.1 mM) [Takase 1989]; p-chloromercuribenzoic acid (inactivation at 0.1 mM) [Takase 1989]; SDS (inactivation at 0.1 mM) [Takase 1989]
KM in Thermus sp.: 0.2 mM for 4-nitrophenyl-beta-D-mannopyranoside [Takase 1989]; 0.21 mM for 4-nitrophenyl-beta-D-glucopyranoside [Takase 1989]; 0.27 mM for 4-nitrophenyl-beta-D-fucoside [Takase 1989]; 0.6 mM for Salicin [Takase 1989]; 2 mM for cellobiose [Takase 1989, Takase 1988]; 2.8 mM for 4-nitrophenyl-beta-D-xyloside [Takase 1989]; 6.7 mM for 4-nitrophenyl-beta-D-galactopyranoside [Takase 1989]; 36 mM for lactose [Takase 1989]; 0.28 mM for 4-nitrophenyl-beta-D-glucopyranoside [Takase 1988]
Specific activity in Thermus sp.: 4.8 µmol/min/mg (for 4-nitrophenyl-beta-D-mannopyranoside) [Takase 1989]; 59.6 µmol/min/mg (4-nitrophenyl-beta-D-glucopyranoside) [Takase 1989]; 91.5 µmol/min/mg (for 4-nitrophenyl-beta-D-fucoside) [Takase 1989]; 259.9 µmol/min/mg (4-nitrophenyl-beta-D-galactoside) [Takase 1989]; 11.34 µmol/min/mg (in cell-free extract for laminaribiose, maximum rate of all substrates tested) [Takase 1988]
Localisation in Thermus sp.: intracellular (induction of enzyme synthesis by addition of cellobiose or laminaribiose to the medium) [Takase 1988]
Source tissue in Thermus sp.: cell culture [Takase 1989, Takase 1988]
Molecular weight in Thermus sp.: 48000 Da (gel filtration, SDS-PAGE) [Takase 1989]
pH range in Thermus sp.: 4.5-6.5 (optimal activity within) [Takase 1989, Takase 1988]
Temperature optimum in Thermus sp.: 85 °C [Takase 1988]
Temperature range in Thermus sp.: 80-85 °C (optimal activity within) [Takase 1989]
pH stability in Thermus sp.: 4.5-7 (stable for 2 h at 70°C) [Takase 1988]
Thermal stability in Thermus sp.: 75 °C (half-life: 5 days) [Takase 1988]
Purification in Thermus sp.: partial [Takase 1989, Takase 1988]

References:
[Petruccioli 1999] Petruccioli, M.; Brimer, L.; Cicalini, A.R.; Pulci, V.; Federici, F. Production and properties of the linamarase and amygdalase activities of Penicillium aurantiogriseum P35 (1999), Biosci. Biotechnol. Biochem., 63, 805-812.
[Singh 1995] Singh, A.; Hayashi, K. Construction of chimeric beta-glucosidases with improved enzymatic properties (1995), J. Biol. Chem., 270, 21928-21933.
[Takase 1989] Takase, M.; Horikoshi, K. Purification and properties of a beta-glucosidase from Thermus sp. Z-1 (1989), Agric. Biol. Chem., 53, 559-560.
[Takase 1988] Takase, M.; Horikoshi, K. A thermostable beta-glucosidase isolated from a bacterial species of the genus Thermus (1988), Appl. Microbiol. Biotechnol., 29, 55-60.
[An 2004] An, C.L.; Lim, W.J.; Hong, S.Y.; Kim, E.J.; Shin, E.C.; Kim, M.K.; Lee, J.R.; Park, S.R.; Woo, J.G.; Lim, Y.P.; Yun, H.D. Analysis of bgl operon structure and characterization of beta-glucosidase from Pectobacterium carotovorum subsp. carotovorum LY34 (2004), Biosci. Biotechnol. Biochem., 68, 2270-2278.
[Saibi 2007] Saibi, W.; Amouri, B.; Gargouri, A. Purification and biochemical characterization of a transglucosilating beta-glucosidase of Stachybotrys strain (2007), Appl. Microbiol. Biotechnol., 77, 293-300.
[Amouri 2006] Amouri, B.; Gargouri, A. Characterization of a novel beta-glucosidase from a Stachybotrys strain (2006), Biochem. Eng. J., 32, 191-197.
[Kim 2006] Kim, B.; Singh, S.P.; Hayashi, K. Characteristics of chimeric enzymes constructed between Thermotoga maritima and Agrobacterium tumefaciens beta-glucosidases: role of C-terminal domain in catalytic activity (2006), Enzyme Microb. Technol., 38, 952-959.
[Hong 2007a] Hong, S.Y.; Cho, K.M.; Math, R.K.; Kim, Y.H.; Hong, S.J.; Cho, Y.U.; Kim, H.; Yun, H.D. Characterization of the recombinant cellobiase from celG gene in the beta-glucoside utilization gene operon of Pectobacterium carotovorum subsp. carotovorum LY34 (2007), J. Mol. Catal. B, 47, 91-98.
[Deog 2009] Deog, K.; Jin, S.; Kiyoshi, H. Construction and characterization of novel chimeric beta-glucosidases with Cellvibrio gilvus (CG) and Thermotoga maritima (TM) by overlapping PCR (2009), Biotechnol. Bioprocess Eng., 14, 266-273.
[Nascimento 2010] Nascimento, C.V.; Souza, F.H.; Masui, D.C.; Leone, F.A.; Peralta, R.M.; Jorge, J.A.; Furriel, R.P. Purification and biochemical properties of a glucose-stimulated beta-D-glucosidase produced by Humicola grisea var. thermoidea grown on sugarcane bagasse (2010), J. Microbiol., 48, 53-62.
[Singhania 2013] Singhania, R.R.; Patel, A.K.; Sukumaran, R.K.; Larroche, C.; Pandey, A. Role and significance of beta-glucosidases in the hydrolysis of cellulose for bioethanol production (2013), Biores. Technol., 127, 500-507.
[Takashima 1996] Takashima, S.; Nakamura, A.; Masaki, H.; Uozumi, T. Purification and characterization of cellulases from Humicola grisea (1996), Biosci. Biotechnol. Biochem., 60, 77-82 .